ATP-binding cassette, subfamily B, multidrug efflux pump
KEGG ortholog K18890
Symbol: mdlB, smdB

## Pathways
- ABC transporters (map02010)

## Functional classification
- KEGG Orthology (KO) > Brite Hierarchies > Protein families: signaling and cellular processes > Transporters
- Transporters > ABC transporters, eukaryotic type > ABCB (MDR/TAP) subfamily > ABCB-BAC subgroup

## Genes in model organisms
- Escherichia coli K-12 MG1655: mdlB
- Bacillus subtilis subsp. subtilis 168: yheH, yknV
- Synechocystis sp. PCC 6803: slr1149

## Cross-references
- COG: COG1132
- TC: 3.A.1.106.5 3.A.1.106.13

## References
- Matsuo T et al. SmdAB, a heterodimeric ABC-Type multidrug efflux pump, in Serratia marcescens. J Bacteriol 190:648-54 (2008) doi:10.1128/JB.01513-07
- Kobayashi N et al. Novel macrolide-specific ABC-type efflux transporter in Escherichia coli. J Bacteriol 183:5639-44 (2001) doi:10.1128/JB.183.19.5639-5644.2001
